Nucleoplasm
Organism: Homo sapiens
Source: TopDB, membrane

Members (13):
- EMD, LBR, LEMD3, MAJIN, MFSD10, MYORG, NRM, SIGMAR1, SUN1, SUN2, TMEM120B, TMPO, TOR1AIP1